# Ajaconine
KEGG compound C08656

Properties
- Formula: C22H33NO3
- Exact mass: 359.2460
- Mol weight: 359.50

Classification
- Phytochemical compounds > Alkaloids > Alkaloids derived by amination reactions > Terpenoid alkaloids

Cross-references
- CAS: 545-61-9
- PubChem: 10849
- ChEBI: 2523
- KNApSAcK: C00001612 C00027824
- NIKKAJI: J13.159H
